enabled by CPX-636 Scer
Organism: Saccharomyces cerevisiae S288C
Type: Gene Ontology causal activity model
Gene products: CPX-636

Activities:
1. activity of CPX-636 [direct assay: PMID 36284099]
   occurs in: nucleus [PMID 36284099]
Other statements:
- CPX-636
- molecular_function
- nucleus